Text mining of the figure suggests these Homo sapiens genes: E2F3, DNMT1, YY1, SOX4, HNF1A, MMP14, EZH2, BRMS1, CXCR4, HK2

Caption: EZH2 as upstream mediator of miRNA expression in cancers. Due to transcriptional role of EZH2, this pathway can target miRNAs in affecting proliferation and invasion of cancer cells that subsequently, determine response of cancer cells to therapy
Paper: The long and short non-coding RNAs modulating EZH2 signaling in cancer. Sepideh Mirzaei, et al. J Hematol Oncol. 2022;15:18. PMC8892735, F4
Pathway figure: Long and short non-coding RNAs modulating EZH2 signaling in cancer
